hippuryl-histidyl-leucine
Rattus norvegicus, Comparative Toxicogenomics Database, MeSH C010980

Interactions in context:
- ACE protein affects the metabolism of hippuryl-histidyl-leucine (PMID 15932931)
